NDUFAF6: pathway-derived functional interactions
Reactome functional interaction network. Organism: Homo sapiens.

NDUFAF6 is acted on by [activation] DMAC1, DMAC2, NDUFAF8, PYURF.
NDUFAF6 is functionally linked, without direction, to [same complex, shared input] ACAD9, COA1, ECSIT, MT-ND1, MT-ND2, MT-ND3, MT-ND4, MT-ND5, MT-ND6, NDUFA1, NDUFA10, NDUFA11, NDUFA12, NDUFA13, NDUFA2, NDUFA3, NDUFA5, NDUFA6, NDUFA7, NDUFA8, NDUFA9, NDUFAB1, NDUFAF1, NDUFAF2, NDUFAF3, NDUFAF4, NDUFAF5, NDUFAF7, NDUFB1, NDUFB10, NDUFB11, NDUFB2, NDUFB3, NDUFB4, NDUFB5, NDUFB6, NDUFB7, NDUFB8, NDUFB9, NDUFC1, NDUFC2, NDUFS1, NDUFS2, NDUFS3, NDUFS4, NDUFS5, NDUFS6, NDUFS7, NDUFS8, NDUFV1, NDUFV2, NDUFV3, TIMMDC1, TMEM126B, TMEM186.